Indomethacin (part 1 of 3)
Mus musculus, Comparative Toxicogenomics Database, MeSH D007213

Indomethacin results in increased expression of protein:
- Cebpa, Pparg, Srebf1 (PMID 39004236)
- Il10, Il2, Tnf (PMID 10567023)
- Myd88, Nfkb1, Tlr4 (PMID 38447874)
- Il18, P2rx7 (PMID 26349656)
- Col18a1 (PMID 18431645)
- Cyp7a1 (PMID 38815664)
- Egf (PMID 18237397)
- Egfr (PMID 17977527)
- Icam1 (PMID 16184426)
- Ifng (PMID 11703811)
- Il1b (PMID 17329845)
- Il6 (PMID 21873894)
- Ptgs2 (PMID 9013627)
- Srxn1 (PMID 27358234)

Indomethacin results in increased expression of mRNA:
- Il18, Il1b, Nlrp3, Tnf (PMID 26349656)
- Cxcl1, Cxcl2, Nos2 (PMID 21691039)
- Fasn, Lpl, Srebf1 (PMID 39004236)
- Ddit3, Hspa5 (PMID 18799549)
- Cyp7a1 (PMID 38815664)
- Gdf15 (PMID 18076062)
- Il12rb2 (PMID 12228301)
- Nfkb2 (PMID 38447874)
- Nos3 (PMID 18297107)
- Ptgs2 (PMID 9013627)

Indomethacin results in decreased expression of mRNA:
- Gcg, Slc2a2, Tff1, Tff3 (PMID 10567023)
- Aim2, Nlrc4, Nlrp6 (PMID 26349656)
- Bace1 (PMID 16407166)
- Fgf15 (PMID 38815664)
- Ptgs2 (PMID 38447874)

Indomethacin results in decreased expression of protein:
- Il10, Ptgs2 (PMID 17329845)
- Vegfa, Vwf (PMID 18431645)
- Cat (PMID 38447874)
- Nos2 (PMID 11292070)
- Nos3 (PMID 18030227)
- Ptgs1 (PMID 17977527)
- Traf2 (PMID 18799549)

Indomethacin results in decreased activity of protein:
- Mmp2, Mmp9 (PMID 16537180)
- Nfkb1, Rela (PMID 15579461)
- Abcc1 (PMID 15804283)
- Akr1c20 (PMID 16508162)
- Ptgs1 (PMID 11239499)
- Ptgs2 (PMID 12242329)

Indomethacin affects the expression of mRNA:
- Acly, Acot1, Gk, Hmgcs2, Lss, Mgll, Rdh11, Thrsp (PMID 17546600)

Indomethacin results in increased activity of protein:
- Gapdh (PMID 39004236)
- Hsf1 (PMID 14706622)
- Mpo (PMID 10567023)
- Pparg (PMID 11683414)

Indomethacin binds to protein:
- Ptgdr2 (PMID 15563582)
- Ptgs1 (PMID 17243824)

Indomethacin results in decreased expression of protein alternative form:
- App (PMID 15579461)

Indomethacin results in increased cleavage of protein:
- Casp1 (PMID 26349656)

Indomethacin affects the localization of protein:
- Hspa8 (PMID 14706622)

Indomethacin affects the expression of protein:
- Ifng (PMID 12228301)

Indomethacin results in decreased secretion of protein:
- Il6 (PMID 16537180)

Interactions in context:
- [1-Methyl-3-isobutylxanthine co-treated with Dexamethasone co-treated with INS protein co-treated with Indomethacin] results in increased expression of ADIPOQ mRNA (PMID 30055130)
- [1-Methyl-3-isobutylxanthine co-treated with Dexamethasone co-treated with INS protein co-treated with Indomethacin] results in increased expression of ADIPOQ protein (PMID 30055130)
- hispidulin inhibits the reaction [[1-Methyl-3-isobutylxanthine co-treated with Dexamethasone co-treated with INS protein co-treated with Indomethacin] results in increased expression of ADIPOQ mRNA] (PMID 30055130)
- hispidulin inhibits the reaction [[1-Methyl-3-isobutylxanthine co-treated with Dexamethasone co-treated with INS protein co-treated with Indomethacin] results in increased expression of ADIPOQ protein] (PMID 30055130)
- Indomethacin inhibits the reaction [4-nitrobenzaldehyde affects the reduction of AKR7A5 protein] (PMID 12604212)
- Indomethacin inhibits the reaction [APC gene mutant form results in decreased expression of LPL mRNA] (PMID 17546600)
- Indomethacin inhibits the reaction [APC gene mutant form results in increased expression of TNF mRNA] (PMID 17546600)
- Indomethacin promotes the reaction [APOE gene mutant form results in decreased susceptibility to Arachidonic Acid] (PMID 20530721)
- Indomethacin inhibits the reaction [[APP protein co-treated with IFNG protein] results in increased abundance of Nitric Oxide] (PMID 11080519)
- Indomethacin inhibits the reaction [[APP protein co-treated with IFNG protein] results in increased expression of NOS2 mRNA] (PMID 11080519)
- Berberine promotes the reaction [[Water deficiency co-treated with NG-Nitroarginine Methyl Ester co-treated with Indomethacin co-treated with Iohexol] results in increased expression of BECN1 protein] (PMID 38705399)
- [Water deficiency co-treated with NG-Nitroarginine Methyl Ester co-treated with Indomethacin co-treated with Iohexol] results in increased expression of BECN1 protein (PMID 38705399)
- butaprost inhibits the reaction [[Indomethacin results in decreased activity of PTGS2 protein] which results in decreased expression of BIRC5 protein] (PMID 21268125)
- Dinoprostone inhibits the reaction [[Indomethacin results in decreased activity of PTGS2 protein] which results in decreased expression of BIRC5 protein] (PMID 21268125)
- [Indomethacin results in decreased activity of PTGS2 protein] which results in decreased expression of BIRC5 protein (PMID 21268125)
- [BMP7 protein co-treated with INS1 protein co-treated with Triiodothyronine co-treated with 1-Methyl-3-isobutylxanthine co-treated with Dexamethasone co-treated with Indomethacin co-treated with Nicotine] affects the expression of CS mRNA (PMID 33091441)
- [BMP7 protein co-treated with INS1 protein co-treated with Triiodothyronine co-treated with 1-Methyl-3-isobutylxanthine co-treated with Dexamethasone co-treated with Indomethacin co-treated with Nicotine] affects the expression of HGF mRNA (PMID 33091441)
- [BMP7 protein co-treated with INS1 protein co-treated with Triiodothyronine co-treated with 1-Methyl-3-isobutylxanthine co-treated with Dexamethasone co-treated with Indomethacin co-treated with Nicotine] affects the expression of MMP2 mRNA (PMID 33091441)
- [BMP7 protein co-treated with INS1 protein co-treated with Triiodothyronine co-treated with 1-Methyl-3-isobutylxanthine co-treated with Dexamethasone co-treated with Indomethacin co-treated with Nicotine] affects the expression of PPARGC1A mRNA (PMID 33091441)
- [BMP7 protein co-treated with INS1 protein co-treated with Triiodothyronine co-treated with 1-Methyl-3-isobutylxanthine co-treated with Dexamethasone co-treated with Indomethacin co-treated with Nicotine] affects the expression of PPARGC1A protein (PMID 33091441)
- [BMP7 protein co-treated with INS1 protein co-treated with Triiodothyronine co-treated with 1-Methyl-3-isobutylxanthine co-treated with Dexamethasone co-treated with Indomethacin co-treated with Nicotine] affects the expression of PRDM16 mRNA (PMID 33091441)
- [BMP7 protein co-treated with INS1 protein co-treated with Triiodothyronine co-treated with 1-Methyl-3-isobutylxanthine co-treated with Dexamethasone co-treated with Indomethacin co-treated with Nicotine] affects the expression of UCP1 mRNA (PMID 33091441)
- [BMP7 protein co-treated with INS1 protein co-treated with Triiodothyronine co-treated with 1-Methyl-3-isobutylxanthine co-treated with Dexamethasone co-treated with Indomethacin co-treated with Nicotine] affects the expression of UCP1 protein (PMID 33091441)
- [BMP7 protein co-treated with INS1 protein co-treated with Triiodothyronine co-treated with 1-Methyl-3-isobutylxanthine co-treated with Dexamethasone co-treated with Indomethacin co-treated with Nicotine] affects the expression of VEGFA mRNA (PMID 33091441)
- Berberine promotes the reaction [[Water deficiency co-treated with NG-Nitroarginine Methyl Ester co-treated with Indomethacin co-treated with Iohexol] results in increased expression of BNIP3 protein] (PMID 38705399)
- [Water deficiency co-treated with NG-Nitroarginine Methyl Ester co-treated with Indomethacin co-treated with Iohexol] results in increased expression of BNIP3 protein (PMID 38705399)
- Berberine inhibits the reaction [[Water deficiency co-treated with NG-Nitroarginine Methyl Ester co-treated with Indomethacin co-treated with Iohexol] results in increased expression of and results in increased cleavage of CASP1 protein] (PMID 38705399)
- Berberine inhibits the reaction [[Water deficiency co-treated with NG-Nitroarginine Methyl Ester co-treated with Indomethacin co-treated with Iohexol] results in increased expression of CASP1 mRNA] (PMID 38705399)
- coomassie Brilliant Blue inhibits the reaction [Indomethacin results in increased activity of CASP1 protein] (PMID 26349656)
- TLR4 promotes the reaction [Indomethacin results in increased cleavage of CASP1 protein] (PMID 26349656)
- [Water deficiency co-treated with NG-Nitroarginine Methyl Ester co-treated with Indomethacin co-treated with Iohexol] results in increased expression of and results in increased cleavage of CASP1 protein (PMID 38705399)
- [Water deficiency co-treated with NG-Nitroarginine Methyl Ester co-treated with Indomethacin co-treated with Iohexol] results in increased expression of CASP1 mRNA (PMID 38705399)
- Famotidine inhibits the reaction [Indomethacin results in decreased expression of CAT protein] (PMID 38447874)
- Quercetin analog inhibits the reaction [Indomethacin results in decreased expression of CAT protein] (PMID 38447874)
- Quercetin inhibits the reaction [Indomethacin results in decreased expression of CAT protein] (PMID 38447874)
- Berberine inhibits the reaction [[Water deficiency co-treated with NG-Nitroarginine Methyl Ester co-treated with Indomethacin co-treated with Iohexol] results in increased expression of CCL2 mRNA] (PMID 38705399)
- Indomethacin inhibits the reaction [IL1B protein results in increased expression of CCL2 mRNA] (PMID 18799549)
- Indomethacin inhibits the reaction [IL1B protein results in increased expression of CCL2 protein] (PMID 18799549)
- Indomethacin inhibits the reaction [TNF protein results in increased expression of CCL2 mRNA] (PMID 18799549)
- Indomethacin inhibits the reaction [TNF protein results in increased expression of CCL2 protein] (PMID 18799549)
- [Water deficiency co-treated with NG-Nitroarginine Methyl Ester co-treated with Indomethacin co-treated with Iohexol] results in increased expression of CCL2 mRNA (PMID 38705399)
- [1-Methyl-3-isobutylxanthine co-treated with Dexamethasone co-treated with INS protein co-treated with Indomethacin] results in increased expression of CEBPA mRNA (PMID 30055130)
- hispidulin inhibits the reaction [[1-Methyl-3-isobutylxanthine co-treated with Dexamethasone co-treated with INS protein co-treated with Indomethacin] results in increased expression of CEBPA mRNA] (PMID 30055130)
- Indomethacin promotes the reaction [[Galactosamine co-treated with Lipopolysaccharides] results in decreased expression of CEBPA protein] (PMID 22107987)
- [INS protein co-treated with Dexamethasone co-treated with 1-Methyl-3-isobutylxanthine co-treated with Rosiglitazone co-treated with Indomethacin] results in increased expression of CEBPA mRNA (PMID 33412187)
- [INS protein co-treated with Dexamethasone co-treated with 1-Methyl-3-isobutylxanthine co-treated with Rosiglitazone co-treated with Indomethacin] results in increased expression of CEBPA protein (PMID 33412187)
- Rifampin inhibits the reaction [[INS protein co-treated with Dexamethasone co-treated with 1-Methyl-3-isobutylxanthine co-treated with Rosiglitazone co-treated with Indomethacin] results in increased expression of CEBPA mRNA] (PMID 33412187)
- Rifampin inhibits the reaction [[INS protein co-treated with Dexamethasone co-treated with 1-Methyl-3-isobutylxanthine co-treated with Rosiglitazone co-treated with Indomethacin] results in increased expression of CEBPA protein] (PMID 33412187)
- [INS protein co-treated with Dexamethasone co-treated with 1-Methyl-3-isobutylxanthine co-treated with Rosiglitazone co-treated with Indomethacin] results in increased expression of CEBPB mRNA (PMID 33412187)
- [INS protein co-treated with Dexamethasone co-treated with 1-Methyl-3-isobutylxanthine co-treated with Rosiglitazone co-treated with Indomethacin] results in increased expression of CEBPB protein (PMID 33412187)
- Rifampin inhibits the reaction [[INS protein co-treated with Dexamethasone co-treated with 1-Methyl-3-isobutylxanthine co-treated with Rosiglitazone co-treated with Indomethacin] results in increased expression of CEBPB mRNA] (PMID 33412187)
- Rifampin inhibits the reaction [[INS protein co-treated with Dexamethasone co-treated with 1-Methyl-3-isobutylxanthine co-treated with Rosiglitazone co-treated with Indomethacin] results in increased expression of CEBPB protein] (PMID 33412187)
- [INS protein co-treated with Dexamethasone co-treated with 1-Methyl-3-isobutylxanthine co-treated with Rosiglitazone co-treated with Indomethacin] results in increased expression of CEBPD mRNA (PMID 33412187)
- [INS protein co-treated with Dexamethasone co-treated with 1-Methyl-3-isobutylxanthine co-treated with Rosiglitazone co-treated with Indomethacin] results in increased expression of CEBPD protein (PMID 33412187)
- Rifampin inhibits the reaction [[INS protein co-treated with Dexamethasone co-treated with 1-Methyl-3-isobutylxanthine co-treated with Rosiglitazone co-treated with Indomethacin] results in increased expression of CEBPD mRNA] (PMID 33412187)
- Indomethacin inhibits the reaction [Mustard Gas results in increased expression of CLCF1 mRNA] (PMID 16377760)
- allylpyrocatechol inhibits the reaction [Indomethacin results in increased expression of COL18A1 protein] (PMID 18431645)
- Berberine inhibits the reaction [[Water deficiency co-treated with NG-Nitroarginine Methyl Ester co-treated with Indomethacin co-treated with Iohexol] results in increased expression of CST3 protein] (PMID 38705399)
- [Water deficiency co-treated with NG-Nitroarginine Methyl Ester co-treated with Indomethacin co-treated with Iohexol] results in increased expression of CST3 protein (PMID 38705399)
- Domperidone inhibits the reaction [Indomethacin results in increased expression of CXCL1 mRNA] (PMID 21691039)
- Metoclopramide inhibits the reaction [Indomethacin results in increased expression of CXCL1 mRNA] (PMID 21691039)
- Domperidone inhibits the reaction [Indomethacin results in increased expression of CXCL2 mRNA] (PMID 21691039)
- Indomethacin inhibits the reaction [Mustard Gas results in increased expression of CXCL2 mRNA] (PMID 16377760)
- Metoclopramide inhibits the reaction [Indomethacin results in increased expression of CXCL2 mRNA] (PMID 21691039)
- TLR4 protein affects the reaction [Indomethacin results in decreased activity of CYP1A2 protein] (PMID 12927920)
- TLR4 protein affects the reaction [Indomethacin results in decreased activity of CYP2D9 protein] (PMID 12927920)
- TLR4 protein affects the reaction [Indomethacin results in decreased activity of CYP3A11 protein] (PMID 12927920)
- allylpyrocatechol promotes the reaction [Indomethacin results in increased expression of EGF protein] (PMID 18431645)
- Omeprazole promotes the reaction [Indomethacin results in increased expression of EGF protein] (PMID 18431645)
- Plant Extracts promotes the reaction [Indomethacin results in increased expression of EGF protein] (PMID 18237397)
- malabaricone B promotes the reaction [Indomethacin results in increased expression of EGFR protein] (PMID 17977527)
- malabaricone C promotes the reaction [Indomethacin results in increased expression of EGFR protein] (PMID 17977527)
- FBN1 protein affects the susceptibility to [Acetylcholine co-treated with Indomethacin] (PMID 17641673)
- [INS protein co-treated with Dexamethasone co-treated with 1-Methyl-3-isobutylxanthine co-treated with Rosiglitazone co-treated with Indomethacin] results in increased expression of GCLC mRNA (PMID 33412187)
- [INS protein co-treated with Dexamethasone co-treated with 1-Methyl-3-isobutylxanthine co-treated with Rosiglitazone co-treated with Indomethacin] results in increased expression of GCLM mRNA (PMID 33412187)
- GLO1 protein results in decreased susceptibility to [Indomethacin co-treated with Doxorubicin] (PMID 17243824)
- Indomethacin binds to and results in decreased activity of GLO1 protein (PMID 17243824)
- [Indomethacin results in decreased activity of GLO1 protein] which results in increased susceptibility to Doxorubicin (PMID 17243824)
- Indomethacin inhibits the reaction [Nickel results in increased expression of HK2 mRNA] (PMID 27452194)
- Berberine inhibits the reaction [[Water deficiency co-treated with NG-Nitroarginine Methyl Ester co-treated with Indomethacin co-treated with Iohexol] results in increased expression of HMGB1 protein] (PMID 38705399)
- [Water deficiency co-treated with NG-Nitroarginine Methyl Ester co-treated with Indomethacin co-treated with Iohexol] results in increased expression of HMGB1 protein (PMID 38705399)
- Indomethacin inhibits the reaction [Zymosan results in increased expression of HMOX1 protein] (PMID 11454666)
- Dinoprostone inhibits the reaction [Indomethacin inhibits the reaction [Cadmium Chloride results in increased expression of ICAM1 mRNA]] (PMID 16777358)
- ICAM1 protein affects the susceptibility to Indomethacin (PMID 10486359)
- Indomethacin inhibits the reaction [Cadmium Chloride results in increased expression of ICAM1 mRNA] (PMID 16777358)
- Indomethacin inhibits the reaction [Cadmium Chloride results in increased expression of ICAM1 protein] (PMID 16777358)
- rebamipide inhibits the reaction [Indomethacin results in increased expression of ICAM1 protein] (PMID 16184426)
- (glycyl-glycyl)GLP-2 inhibits the reaction [Indomethacin results in increased expression of IFNG protein] (PMID 10567023)
- Indomethacin inhibits the reaction [[Lipopolysaccharides co-treated with IFNG protein] results in increased abundance of Dinoprostone] (PMID 15177302, 16716910)
- (glycyl-glycyl)GLP-2 inhibits the reaction [Indomethacin results in increased expression of IL10 protein] (PMID 10567023)
- Indomethacin inhibits the reaction [Zymosan results in increased expression of IL10 protein] (PMID 11301049)
- Indomethacin promotes the reaction [Carrageenan results in increased secretion of IL10 protein] (PMID 29499192)
- oren gedoku to inhibits the reaction [Indomethacin results in decreased expression of IL10 protein] (PMID 17329845)
- Indomethacin inhibits the reaction [IL11 protein results in increased abundance of Calcium] (PMID 12110441)
- Indomethacin inhibits the reaction [IL11 protein results in increased abundance of Dinoprostone] (PMID 12110441)
- Indomethacin results in increased expression of [IL12A protein binds to IL12B protein] (PMID 11703811)
- Indomethacin inhibits the reaction [Benzene inhibits the reaction [Lipopolysaccharides results in increased cleavage of IL1A protein]] (PMID 1868253)
- Berberine inhibits the reaction [[Water deficiency co-treated with NG-Nitroarginine Methyl Ester co-treated with Indomethacin co-treated with Iohexol] results in increased expression of IL1B mRNA] (PMID 38705399)
- Berberine inhibits the reaction [[Water deficiency co-treated with NG-Nitroarginine Methyl Ester co-treated with Indomethacin co-treated with Iohexol] results in increased expression of IL1B protein] (PMID 38705399)
- coomassie Brilliant Blue inhibits the reaction [Indomethacin results in increased expression of IL1B protein] (PMID 26349656)
- [Indomethacin co-treated with Medroxyprogesterone Acetate] results in decreased secretion of IL1B protein (PMID 16537180)
- Indomethacin inhibits the reaction [Carrageenan results in increased secretion of IL1B protein] (PMID 29499192)
- oren gedoku to inhibits the reaction [Indomethacin results in increased expression of IL1B protein] (PMID 17329845)
- TLR4 promotes the reaction [Indomethacin results in increased expression of IL1B mRNA] (PMID 26349656)
- [Water deficiency co-treated with NG-Nitroarginine Methyl Ester co-treated with Indomethacin co-treated with Iohexol] results in increased expression of IL1B mRNA (PMID 38705399)
- [Water deficiency co-treated with NG-Nitroarginine Methyl Ester co-treated with Indomethacin co-treated with Iohexol] results in increased expression of IL1B protein (PMID 38705399)
- Berberine inhibits the reaction [[Water deficiency co-treated with NG-Nitroarginine Methyl Ester co-treated with Indomethacin co-treated with Iohexol] results in increased expression of IL6 mRNA] (PMID 38705399)
- cobaltiprotoporphyrin inhibits the reaction [Indomethacin results in increased expression of IL6 protein] (PMID 21873894)
- [Indomethacin co-treated with Medroxyprogesterone Acetate] results in decreased secretion of IL6 protein (PMID 16537180)
- Indomethacin inhibits the reaction [deoxynivalenol promotes the reaction [Lipopolysaccharides results in increased expression of IL6 protein]] (PMID 12649040)
- Indomethacin inhibits the reaction [deoxynivalenol results in increased expression of IL6 mRNA] (PMID 12649040)
- Indomethacin inhibits the reaction [deoxynivalenol results in increased expression of IL6 protein] (PMID 12649040)
- [Water deficiency co-treated with NG-Nitroarginine Methyl Ester co-treated with Indomethacin co-treated with Iohexol] results in increased expression of IL6 mRNA (PMID 38705399)
- [1-Methyl-3-isobutylxanthine co-treated with Dexamethasone co-treated with INS protein co-treated with Indomethacin] results in increased expression of PPARG mRNA (PMID 30055130)
- [1-Methyl-3-isobutylxanthine co-treated with Dexamethasone co-treated with INS protein co-treated with Indomethacin] results in increased expression of PPARG protein (PMID 30055130)
- [Dexamethasone co-treated with 1-Methyl-3-isobutylxanthine co-treated with INS protein co-treated with Indomethacin co-treated with Rosiglitazone co-treated with Triiodothyronine] results in increased expression of KCNMA1 mRNA (PMID 27605626)
- [Dexamethasone co-treated with 1-Methyl-3-isobutylxanthine co-treated with INS protein co-treated with Indomethacin co-treated with Rosiglitazone co-treated with Triiodothyronine] results in increased expression of KCNMA1 protein (PMID 27605626)
- [Dexamethasone co-treated with 1-Methyl-3-isobutylxanthine co-treated with INS protein co-treated with Indomethacin co-treated with Rosiglitazone co-treated with Triiodothyronine] results in increased expression of SLC2A4 mRNA (PMID 27605626)
- [Dexamethasone co-treated with 1-Methyl-3-isobutylxanthine co-treated with INS protein co-treated with Indomethacin co-treated with Rosiglitazone co-treated with Triiodothyronine] results in increased expression of SLC2A4 protein (PMID 27605626)
